# biogenesis of lysosome-related organelles complex 1 subunit BLI1
KEGG ortholog K22238
Symbol: BLI1

[Functional classification]
  KEGG Orthology (KO) > Brite Hierarchies > Protein families: genetic information processing > Membrane trafficking
  Membrane trafficking > Endosome - Lysosome transport > Others > BLOC-1 complex (yeast)

[Genes in model organisms]
  Saccharomyces cerevisiae (budding yeast): BLI1

[References]
  Hayes MJ et al. Yeast homologues of three BLOC-1 subunits highlight KxDL proteins as conserved interactors of BLOC-1. Traffic 12:260-8 (2011) doi:10.1111/j.1600-0854.2010.01151.x
